Candidate Homo sapiens genes, from OCR of the figure and alias matching: FGFR3, SNAP25, TFAP2A

Caption: Proposed internalization pathway of tetanus toxin. The ganglioside-recognition domain in the C-terminal region of HC allows the toxin to be internalized into the neuron. The light chain of the toxin (LC) cleaves the soluble NSF attachment receptor (SNARE) complex, inhibiting neurotransmitter release.
Paper: Fragment C of Tetanus Toxin: New Insights into Its Neuronal Signaling Pathway. Ana C. Calvo, et al. Int J Mol Sci. 2012;13(6):6883-6901. PMC3397502, F2
Pathway figure: Proposed internalization pathway of tetanus toxin
